Crosstalk between IL-6 signaling and the PI3K/AKT/mTOR pathway in EAOC
Endometriosis-Associated Ovarian Carcinomas: How PI3K/AKT/mTOR Pathway Affects Their Pathogenesis. Tatiana S. Driva, et al. Biomolecules. 2023 Aug;13(8). PMC10452661, F2

Crosstalk between IL-6 signaling and the PI3K/AKT/mTOR pathway in EAOC. (1) IL-6 is a physiological target of ARID1A tumor-suppressor activity, which is frequently deficient in EAOC [75]. (2) IL-6 expression is promoted by PI3K, including its catalytic subunit PIK3CA, which is commonly amplified in EAOC [101]. (3) IL-6 triggers the JAK-STAT signaling pathway, which, in turn, has been shown to interact directly with the p58a regulatory subunit of PI3K and to upregulate the expression of AKT [102,103,104]. (4) IL-6 induces the expression of miR-21, a microRNA that impedes PTEN translation and is increased in EAOC [105,106]. ARID1A, AT-rich interaction domain 1A; IL-6, Interleukin 6; PI3K, Phosphatidylinositol-3-kinase; PIK3CA, Phosphatidylinositol-4,5-bisphosphate 3-kinase catalytic subunit alpha; JAK, Janus kinase; STAT, signal transducer and activator of transcription protein; AKT, Protein kinase B; miR-21, microRNA-21; PTEN, Phosphatase, and tensin homolog

Possible Homo sapiens genes, matched automatically to the figure's text: ARID1A, MIR21, MTOR, PTEN
